dimethylsulfide to cytochrome c2 electron transfer (MetaCyc pathway; reactions matched in BKMS-react)

- trimethylamine-N-oxide reductase (EC 1.7.2.3) [Escherichia coli K-12 torA, torZ]; dimethyl sulfide:cytochrome c2 reductase (EC 1.8.2.4): dimethyl sulfide + 2 ferricytochrome c2 + H2O = dimethyl sulfoxide + 2 ferrocytochrome c2
   note: natural substrates, generic, protein
   ids: MetaCyc RXN-9763; BRENDA BR49578
Gene names in square brackets are Swiss-Prot proteins with that EC number.